MNXR202007: reaction in the MetaNetX namespace

Reaction: (2E)-geranyl diphosphate (MNXM100) = diphosphate (MNXM11) + (4E,6E)-allo-ocimene (MNXM741793)
Mass and charge balanced.
Compounds:
- (2E)-geranyl diphosphate (MNXM100; chebi:58057), C10H17O7P2, charge -3, SMILES CC(C)=CCC/C(C)=C/COP(=O)([O-])OP(=O)([O-])[O-]
- diphosphate (MNXM11; chebi:33019), HO7P2, charge -3, SMILES [H]OP(=O)([O-])OP(=O)([O-])[O-]
- (4E,6E)-allo-ocimene (MNXM741793; chebi:141222), C10H16, charge 0, SMILES C/C=C(C)/C=C/C=C(C)C

The same reaction in each source database:
- Rhea 73947: (2E)-geranyl diphosphate = (4E,6E)-allo-ocimene + diphosphate
